vanillin and vanillate degradation I

Organisms with evidence: Sphingomonas sp. SYK6, Pseudomonas sp. HR199, Sphingobium sp. SYK-6
Source: MetaCyc

Identifier: PWY-7097
Pathway class: Vanillin Degradation
Part of: superpathway of vanillin and vanillate degradation
Expected taxonomic range: Bacteria
Key reactions: vanillate O-demethylase

Reactions in order:
1. vanillin + H2O + NAD+ => vanillate + NADH + 2 H+ (EC 1.2.1.67; 1.2.1.67-RXN)
   enzyme: vanillin dehydrogenase [Sphingomonas sp. SYK6], encoded by ligV (A2PZP3)
   enzyme: vanillin dehydrogenase [Pseudomonas sp. HR199], encoded by vdh (O05619)
   enzyme: vanillin dehydrogenase [Sphingobium sp. SYK-6], encoded by bzaA (G2IKR4), desV (G2IKV5)
2. vanillate + a tetrahydrofolate => protocatechuate + a 5-methyltetrahydrofolate (EC 2.1.1.341; RXN-2)
   enzyme: vanillate O-demethylase [Sphingomonas sp. SYK6], encoded by ligM (SLG_12740)

Genes (5): ligV, vdh, bzaA, desV, ligM
